LRRC23 (Homo sapiens): relations recorded in Comparative Toxicogenomics Database

LRRC23 is affected by 2,3,7,8-tetrachlorodibenzodioxine [PMID 22903824, 33387578]; 2-palmitoylglycerol [PMID 37199045]; 5-aza-2'-deoxycytidine [PMID 17908484]; atrazine [PMID 22378314, 31315571]; benzo[a]pyrene [PMID 27901495]; bisphenol A [PMID 31601247]; copper(II) sulfate [PMID 19549813]; doxorubicin [PMID 29803840]; hydrogen peroxide [PMID 18951874]; lead(0) [PMID 28903495]; perfluorononanoic acid [PMID 25812627]; perfluorooctane-1-sulfonic acid [PMID 25812627]; perfluorooctanoic acid [PMID 25812627]; tert-butyl hydroperoxide [PMID 29432895]; theophylline [PMID 18951874]; valproic acid [PMID 29154799].